histidine
Type: small molecule
Organism: Homo sapiens
Identifier: CHEBI:27570

Targets:
- histidine (small molecule) up-regulates the quantity of AminoAcids (stimulus). PMID 29259120
- histidine (small molecule) up-regulates the quantity of His-tRNA(His) (small molecule) as its precursor. PMID 10430027